secologanin + serotonin = (2S,3R,4S)-5-(methoxycarbonyl)-4-[(1S)-2,3,4,9-tetrahydro-1H-beta-carbolin-2-ium-6-ol-1-ylmethyl]-3-vinyl-3,4-dihydro-2H-pyran-2-yl beta-D-glucopyranoside + H2O
Rhea reaction RHEA:83987

Left side:
- secologanin [(−)-secologanin]: CHEBI:18002; formula C17H24O10, charge 0; SMILES C=C[C@H]1[C@H](O[C@@H]2O[C@H](CO)[C@@H](O)[C@H](O)[C@H]2O)OC=C(C(=O)OC)[C@H]1CC=O
- serotonin [serotonin(1+)]: CHEBI:350546; formula C10H13N2O, charge 1; SMILES [NH3+]CCc1c[nH]c2ccc(O)cc12
Right side:
- (2S,3R,4S)-5-(methoxycarbonyl)-4-[(1S)-2,3,4,9-tetrahydro-1H-beta-carbolin-2-ium-6-ol-1-ylmethyl]-3-vinyl-3,4-dihydro-2H-pyran-2-yl beta-D-glucopyranoside [(2S,3R,4S)-5-(methoxycarbonyl)-4-[(1S)-2,3,4,9-tetrahydro-1H-β-carbolin-2-ium-6-ol-1-ylmethyl]-3-vinyl-3,4-dihydro-2H-pyran-2-yl β-D-glucopyranoside]: CHEBI:233543; formula C27H35N2O10, charge 1; SMILES C=C[C@H]1[C@H](O[C@@H]2O[C@H](CO)[C@@H](O)[C@H](O)[C@H]2O)OC=C(C(=O)OC)[C@H]1C[C@@H]1[NH2+]CCc2c1[nH]c1ccc(O)cc21
- H2O [water]: CHEBI:15377; formula H2O, charge 0; SMILES O
Reaction SMILES (left to right): C=C[C@H]1[C@H](O[C@@H]2O[C@H](CO)[C@@H](O)[C@H](O)[C@H]2O)OC=C(C(=O)OC)[C@H]1CC=O.[NH3+]CCC1=CNC2=CC=C(O)C=C12>>[H][C@@]1(C[C@@H]2C(C(=O)OC)=CO[C@@H](O[C@@H]3O[C@H](CO)[C@@H](O)[C@H](O)[C@H]3O)[C@@H]2C=C)[NH2+]CCC2=C1NC1=C2C=C(O)C=C1.[H]O[H]
Status: approved, chemically balanced.

Enzymes curated in Swiss-Prot (1 proteins, 1 organisms):
- Rauvolfia serpentina (Serpentine wood) (Ophioxylon serpentinum): STR1, Strictosidine synthase 1 (P68175; physiological direction left-to-right; experimental; PMID:17884630)

Literature: PMID:17884630
